One subsystem of Published model iRS1597, a genome-scale metabolic model of Arabidopsis thaliana: 7 reactions and 11 genes.
The model file names no subsystems; reactions are grouped by the subsystem or pathway that their identifiers have in BiGG, VMH, KEGG or MetaCyc, so a group may be only a fragment of its pathway.

1. R04360_c
   NADPH + H+ + O-Alkylglycerone phosphate -> NADP+ + 1-Alkyl-sn-glycero-3-phosphate  (cytoplasm)
   Genes: AT5G10050

2. Acetyl-CoA:1-alkyl-sn-glycero-3-phosphate 2-O-acetyltransferase
   Acyl-CoA + 1-Alkyl-sn-glycero-3-phosphate -> CoA + 2-Acyl-1-alkyl-sn-glycero-3-phosphate  (cytoplasm)
   Genes: ATS2

3. 1-Alkyl-2-acyl-sn-glycero-3-phosphate phosphohydrolase
   H2O + 2-Acyl-1-alkyl-sn-glycero-3-phosphate -> Orthophosphate + 1-Alkyl-2-acylglycerol  (cytoplasm)

4. CDPethanolamine:1-alkyl-2-acylglycerol
   CDP-ethanolamine + 1-Alkyl-2-acylglycerol -> CMP + 1-Alkyl-2-acylglycerophosphoethanolamine  (cytoplasm)
   Genes: AAPT1

5. R07382_c
   Acyl-CoA + 1-(1-Alkenyl)-sn-glycero-3-phosphate <-> CoA + 2-Acyl-1-(1-alkenyl)-sn-glycero-3-phosphate  (cytoplasm)
   Genes: LPAT3

6. R07384_c
   CDP-ethanolamine + 1-Alkenyl-2-acylglycerol <-> CMP + H+ + O-1-Alk-1-enyl-2-acyl-sn-glycero-3-phosphoethanolamine  (cytoplasm)
   Genes: AAPT1

7. R07385_c
   H2O + O-1-Alk-1-enyl-2-acyl-sn-glycero-3-phosphoethanolamine -> H+ + Ethanolamine + 2-Acyl-1-(1-alkenyl)-sn-glycero-3-phosphate  (cytoplasm)
   Genes: PLDEPSILON and PLDBETA1 and PLDP2 and PLDALPHA1 and PLDGAMMA3 and PLDGAMMA1 and PLDALPHA3

Subsystem: Ether lipid metabolism